n-butoxyethanol
Mus musculus, Comparative Toxicogenomics Database, MeSH C017096

N-butoxyethanol results in increased expression of mRNA:
- Aars1, Abcb10, Abi2, Ackr1, Ackr3, Aco1, Acp1, Acsl4, Acta2, Adamts1, Adamts4, Adcy6, Add2, Adgre1, Adk, Adm, Agtr1a, Ahr, Akap12, Aldh1a1, Ank1, Anln, Arrb1, Art4, Asb1, Asns, Atf3, Atf4, Atp1b2, Atp5if1, Aurkb, Azin1, B4galt5, Bach1, Bcl2l11, Bhlhe40, Blm, Blvrb, Brca1, Brpf3, C1qa, C1qb, Cald1, Ca2, Carm1, Ccdc34, Ccdc77, Ccl2, Ccn1, Ccn2, Ccne1, Ccne2, Ccnf, Ccrl2, Cd163, Cd36, Cd68, Cd93, Cdc25b, Cdc25c, Cdc6, Cdkn1a, Cebpb, Cebpd, Cenpe, Cenph, Cenpk, Cenpl, Cenpw, Ces2g, Chek2, Cish, Clca1, Clic4, Cmas, Cnbp, Cnnm2, Col4a1, Cp, Cpeb4, Crat, Csnk1e, Csrp1, Ctps1, Ctsd, Ctsf, Cul4a, Cxcl2, Dcbld2, Ddit3, Ddit4, Ddx39a, Dennd4a, Depdc1a, Dhcr7, Dkc1, Dlgap5, Dmtn, Dnaja1, Dnajb4, Donson, Drosha, Dusp1, E2f7, E2f8, Ect2, Edn1, Ednrb, Eef1d, Egln2, Egr1, Egr2, Eif2ak1, Eif5, Endod1, Eny2, Epb41, Epb42, Epor, Errfi1, Esco2, Ets2, Fabp4, Fabp5, Fads2, Fads3, Fbxo30, Fem1b, Flt1, Fos, Fosl2, Foxo3, Fstl1, Gadd45a, Gadd45g, Galnt10, Gata1, Gch1, Gclc, Gde1, Gdf15, Gdpd1, Gen1, Gpsm2, Grina, Gstm5, Gstt1, Gtpbp4, Gypc, Hbb-b1 (PMID 19812364)
- Hbegf, Hebp1, Hilpda, Hipk2, Hmmr, Hmox1, Hoxa5, Hspa4l, Icam1, Id2, Idi1, Ier3, Ifrd1, Ifrd2, Igfbp1, Il1rl1, Il6, Insig1, Isg15, Isg20, Itsn1, Josd1, Jun, Junb, Kel, Kif18a, Kif22, Kif23, Klf7, Ldlr, Lif, Lrp8, Lyz2, Maff, Map4k5, Mcm4, Mcm6, Metap2, Mettl27, Mgp, Mgst3, Mkrn1, Mmp14, Mt1, Mt2, Mthfd1, Mthfd2, Mthfr, Myc, Myd88, Mylpf, Myo1d, Ncapd3, Ncapg, Ncapg2, Nectin2, Nes, Nfkbia, Nfkbiz, Nos3, Nqo1, Nr4a1, Nt5c3, Nup85, Odc1, Oip5, Optn, Orc1, Orc6, Osgin1, Osgin2, Paics, Pakap, Palld, Pawr, Paxip1, Pck1, Pck2, Pcx, Pcyt1b, Pdk1, Pdxk, Per1, Pfkfb3, Pfkm, Phyhip, Pik3r1, Pim1, Pja1, Pklr, Pkn2, Plaur, Plek2, Plk2, Plk4, Pmepa1, Pnrc2, Ppargc1a, Ppat, Ppox, Ppp1r15a, Ppp2r5b, Prdx1, Prdx2, Prdx3, Prim2, Psmd11, Ptdss2, Ptger3, Ptgs2, Ptpn12, Rab20, Rab4a, Rad21, Rad23a, Rad51ap1, Rb1, Rb1cc1, Rbm3, Reep6, Rfc4, Rgs1, Rgs12, Rhd, Rhob, Rif1, Rnf11, Rock2, Rragd, Rrm2, Rrs1, Ryk, Scrn3, Sdc4, Sec14l2, Sema4c, Serinc3, Serpine1, Sertad2, Sgk1, Sgo1, Sgpp1, Sh3yl1, Shmt2, Siah1a, Sirt1, Skp2, Slc20a1, Slc25a33, Slc25a37 (PMID 19812364)
- Slc25a39, Slc39a8, Slc3a2, Slc4a1, Slc6a9, Slc7a1, Slc7a11, Smc2, Smox, Smpd4, Smtn, Snca, Socs3, Sorbs1, Sox6, Sp4, Spta1, Sptb, Sqle, Sqstm1, Srf, Ssbp3, Ssx2ip, St3gal6, Stab1, Star, Stat3, Steap3, Syngr1, Synpo, Tagln, Tax1bp1, Terf1, Tfdp2, Tfr2, Tfrc, Tgfb3, Tgm2, Timp1, Timp3, Tinagl1, Tiparp, Tk1, Tm4sf1, Tmem107, Tmod1, Tnfaip3, Tnfrsf12a, Tnfrsf1b, Traf4, Trim10, Trim59, Tsc22d3, Tspo2, Ttll12, Tuba1c, Txnrd1, Tyrobp, Ubc, Ube2h, Ube2l6, Ubxn2a, Urod, Vat1, Vcam1, Vcl, Vmp1, Wdr76, Wrn, Ybx3, Zfp367, Zfp36l2, Zwint (PMID 19812364)

N-butoxyethanol results in decreased expression of mRNA:
- Adam12, Adh1, Adipoq, Akap12, Akap9, Alpl, Aplnr, Apoe, Appl1, Arap2, Arhgap25, Atp1b1, Atrx, Avpr1a, Axl, B2m, B3gnt2, B3gnt5, Bach2, Bcl2a1a, Bcr, Bgn, Bin1, Birc3, Blnk, Bnip3l, Ccm2, Ccnd2, Ccng2, Ccr2, Cd19, Cd22, Cd37, Cd72, Cd79b, Cdh2, Celf2, Cep55, Cmtm7, Cnot6l, Col11a1, Col14a1, Col1a1, Col1a2, Col2a1, Col3a1, Col5a2, Col5a3, Colgalt1, Cpeb4, Cplx2, Creb3l2, Crip1, Csrp2, Cthrc1, Cux1, Cx3cr1, Cybb, Cyfip2, Dcn, Ddr2, Ddx54, Dgka, Dntt, Dok3, Dpysl2, Dpysl3, Dtx1, Dusp2, Dusp6, Ebf1, Egr1, Elovl6, Eps8, Ets1, Fap, Fat1, Fbxl12, Fbxo32, Fchsd2, Fcmr, Fkbp10, Foxo1, Foxp1, Galnt12, Gas7, Gja1, Glcci1, Gnai1, Gpx8, Grk2, H2-Aa, H2-Ab1, H2-DMa, H2-Ob, Hap1, Hdac5, Hes6, Hivep2, Hmga1, Hmox1, Icam2, Id3, Ifi203, Ifi30, Igfbp4, Il16, Irag2, Itgb7, Itpr2, Itpr3, Klf2, Lamc1, Laptm5, Lef1, Lgals9, Lgr5, Lig4, Lipa, Lox, Lpl, Ltb, Ltbp2, Lum, Lxn, Ly6e, Maf, Map4k1, Map4k2, Mapk14, Mapk8, Mef2c, Mef2d, Mmp2, Mrps9, Mtss1, Myb, Myl4, Myo1c, Myo1g, Nisch, Nkg7, Nr0b2, Nrp2, Nuak1, Nupr1, P2ry13, Palld, Pbx2, Pcolce (PMID 19812364)
- Pde4b, Pdgfra, Peli1, Pgls, Pik3cd, Pim2, Plcg2, Pold4, Prep, Prkcd, Prkce, Prom1, Psmb10, Pten, Ptgr1, Ptk2b, Ptprc, Ptprd, Ptprs, Rabgap1l, Rac2, Rag2, Rai1, Rasgrp1, Rbm39, Rbms3, Rbmx, Reln, Rere, Rgs2, Rgs3, Rhobtb1, Rhoq, Rnase6, Rras2, Rrm2b, S100a10, Scd1, Sdc1, Sdc4, Sec11c, Sema4a, Serpinf1, Serpinh1, Shisa5, Skil, Slamf6, Slco4a1, Snn, Sorbs2, Sox4, Spib, Sptbn1, St6gal1, St8sia4, Stambpl1, Swap70, Syk, Tcf3, Tcf4, Tgfb1, Tgfbi, Tgfbr2, Thy1, Tia1, Tnfaip3, Traf3ip2, Trim11, Trp53i11, Ube2d1, Vav2, Wif1, Zbtb20, Zeb2, Zfp36l1, Zfp422 (PMID 19812364)
